Coenzyme A biosynthesis in Syntrophomonas wolfei subsp. wolfei (strain DSM 2245B / Goettingen)

Class: Cofactor biosynthesis

Sub-pathway: CoA from (R)-pantothenate
Step 1 of 5: Type III pantothenate kinase, gene coaX (Swol_0109), UniProt Q0B0N9, EC 2.7.1.33
  (R)-pantothenate + ATP = (R)-4'-phosphopantothenate + ADP + H(+) [RHEA:16373]
  Cofactors: NH4(+), K(+)
  Location: Cytoplasm
  Evidence for the pathway: by sequence model
Step 4 of 5: Phosphopantetheine adenylyltransferase, gene coaD (Swol_0699), UniProt Q0AZ31, EC 2.7.7.3
  (R)-4'-phosphopantetheine + ATP + H(+) = 3'-dephospho-CoA + diphosphate [RHEA:19801]
  Cofactors: Mg(2+)
  Location: Cytoplasm
  Function: Reversibly transfers an adenylyl group from ATP to 4'-phosphopantetheine, yielding dephospho-CoA (dPCoA) and pyrophosphate.
  Evidence for the pathway: by sequence model
